Candidate Homo sapiens genes, from OCR of the figure and alias matching: BMP6, SMAD4, STAT3
Candidate Mus musculus genes, from OCR of the figure and alias matching: Bmp6, Gdf15, Smad4, Stat3

Caption: Hepcidin expression is increased in breast cancer cells relative to non-cancer cells. A. In MCF-7 cells grown as 2D monolayers, BMP6 plays a dominant role in the cancer-dependent increase in hepcidin through activation of a SMAD1-5-8 signaling pathway. B. In breast cancer spheroids, spatial control of hepcidin synthesis is exerted by GDF-15, which augments SMAD 1-5- 8 signaling to further increase hepcidin synthesis. C. The microenvironment is an additional source for increased hepcidin in breast cancer cells, in part due to production of IL-6 by tumor-associated fibroblasts (TAFs).
Paper: Contribution of three dimensional architecture and tumor-associated fibroblasts to hepcidin regulation in breast cancer. Nicole Blanchette-Farra, et al. Oncogene. 2018 Jul;37(29):4013-4032. PMC6054540, F9
Pathway figure: Regulation of hepcidin in breast cancer spheroids
